Kluyveromyces_marxianus-GEM: Primary bile acid biosynthesis
Organism: Kluyveromyces marxianus
3 reactions and 3 genes.

- 3alpha,7alpha-dihydroxy-5beta-cholestanate + ATP + coenzyme A -> (25R)-3alpha,7alpha-dihydroxy-5beta-cholestanoyl-CoA + AMP + diphosphate in the cytoplasm. 3alpha,7alpha-dihydroxy-5beta-cholestanate:CoA ligase (AMP-forming) (EC 6.2.1.7), encoded by FAT1.
- 3alpha,7alpha,24-trihydroxy-5beta-cholestanoyl-CoA + NAD <-> 3alpha,7alpha-dihydroxy-5beta-24-oxocholestanoyl-CoA + H+ + NADH in the cytoplasm. 3alpha,7alpha,24-trihydroxy-5beta-cholestanoyl-CoA:NAD+ oxidoreductase (EC 1.1.1.35), encoded by FOX2 or KLMA_30357.
- 3alpha,7alpha,12alpha,24-tetrahydroxy-5beta-cholestanoyl-CoA + NAD <-> 3alpha,7alpha,12alpha-trihydroxy-5beta-24-oxocholestanoyl-CoA + H+ + NADH in the cytoplasm. 3alpha,7alpha,12alpha,24-tetrahydroxy-5beta-cholestanoyl-CoA:NAD+ oxidoreductase (EC 1.1.1.35), encoded by FOX2.